Text mining of the figure suggests these Homo sapiens genes: ATF4, ATF5, ELF2, DELE1, OMA1

Caption: Signals from various cellular stresses, some listed in the Figure, activate, in a stress type-specific manner, one or more members of the family of eIF2α kinases: PKR, GCN2, PERK, and HRI. In a number of cases, signaling pathways leading to kinase activation have been elucidated and are described in text. The detailed pathway for heme-independent HRI activation shown in the Figure depicts mitochondrial stress-induced depolarization activating mitochondrial protease OMA1, which cleaves DELE1 inside of the organelle. One of DELE1 fragments is then released to the cytosol where it binds to and activates HRI. Full activation requires autophosphorylation and dimerization of the kinases. Activated kinases converge on phosphorylation of eIF2α at serene 51; this is the “integrating” event and the core of the integrated stress response pathway. eIF2α phosphorylation results in severe global attenuation of cap-dependent translation and also in concomitant initiation of the preferential translation of ISR-specific mRNAs, many encoding transcription factors. Some of these transcription factors, and/or products of genes activated by them, act as inducible components of the RdRp complex; their availability allows assembly of the complex and thus the activation of the mammalian RNA-dependent mRNA amplification process. Termination of the ISR is regulated by the constitutively expressed CReP and stress-inducible phosphatase GADD34 that, in conjunction with PP1 phosphatase, dephosphorylate eIF2α.
Paper: News from Mars: Two-Tier Paradox, Intracellular PCR, Chimeric Junction Shift, Dark Matter mRNA and Other Remarkable Features of Mammalian RNA-Dependent mRNA Amplification. Implications for Alzheimer’s Disease, RNA-Based Vaccines and mRNA Therapeutics. Vladimir Volloch, et al. Ann Integr Mol Med. ;2:131-173. PMC8088752, F7
Pathway figure: Integrated stress response-mediated activation of mammalian RNA-dependent mRNA amplification
